Pathway: molybdopterin biosynthesis
Organism: Brucella melitensis biotype 1 (strain ATCC 23456 / CCUG 17765 / NCTC 10094 / 16M)

Class: Cofactor biosynthesis

Member: GTP 3',8-cyclase, gene moaA (BMEI1019), UniProt Q8YGY6, EC 4.1.99.22
  GTP + AH2 + S-adenosyl-L-methionine = (8S)-3',8-cyclo-7,8-dihydroguanosine 5'-triphosphate + 5'-deoxyadenosine + L-methionine + A + H(+) [RHEA:49576]
  Cofactors: [4Fe-4S] cluster
  Function: Catalyzes the cyclization of GTP to (8S)-3',8-cyclo-7,8-dihydroguanosine 5'-triphosphate.
  Evidence for the pathway: by sequence model
Member: Cyclic pyranopterin monophosphate synthase, gene moaC (BMEI0842), UniProt Q8YHF9, EC 4.6.1.17
  (8S)-3',8-cyclo-7,8-dihydroguanosine 5'-triphosphate = cyclic pyranopterin phosphate + diphosphate [RHEA:49580]
  Evidence for the pathway: by sequence model
Member: Molybdopterin synthase catalytic subunit, gene moaE (BMEI1254), UniProt P65396, EC 2.8.1.12
  2 [molybdopterin-synthase sulfur-carrier protein]-C-terminal-Gly-aminoethanethioate + cyclic pyranopterin phosphate + H2O = molybdopterin + 2 [molybdopterin-synthase sulfur-carrier protein]-C-terminal Gly-Gly + 2 H(+) [RHEA:26333]
  Function: Converts molybdopterin precursor Z into molybdopterin. This requires the incorporation of two sulfur atoms into precursor Z to generate a dithiolene group. The sulfur is provided by MoaD (By similarity).
